MNXR130668: carbonyl reductase (NADPH)

Reaction: 5alpha-Androstane-3beta-ol-17-one (MNXM166583) + NADP(+) (MNXM5) = 5alpha-androstan-3,17-dione (MNXM730559) + NADPH (MNXM738702)
Not balanced or not checked.
EC numbers: 1.1.1.184 (carbonyl reductase (NADPH))

The same reaction in each source database:
- SABIO-RK 11637: H+ + NADPH + 5alpha-Androstane-3,17-dione = NADP+ + 5alpha-Androstane-3beta-ol-17-one
